Regulon: leuO regulon
Organism: Escherichia coli K-12 MG1655
Source: CoryneRegNet 7
Regulator gene: b0076, DNA-binding transcriptional dual regulator LeuO

Activated targets (18):
- leuO (b0076), DNA-binding transcriptional dual regulator LeuO: site TCAATTAATGTTAAGAATTAA and AGTATTCGCGGTAGTTATGAT and GATATTGATTTGGTGAATATT and TTAATCCATTTTGTAGATGAT, experimental (RegulonDB); site AGTATTCGCGGTAGTTATGAT, experimental (RegulonDB)
Operon starting at b2760
  - casA (b2760), type I-E CRISPR system Cascade subunit CasA: site TATATTCATTGGTTTAATACA and CCTATACATATATTAAGATGT and ATAATAATTACCATGAATTTT and AATATTCATACTGTGAATATA, experimental (RegulonDB)
  - cas1 (b2755), multifunctional nuclease Cas1: experimental (RegulonDB)
  - casB (b2759), type I-E CRISPR system Cascade subunit CasB: experimental (RegulonDB)
  - casD (b2757), type I-E CRISPR system Cascade subunit CasD: experimental (RegulonDB)
  - casE (b2756), pre-CRISPR RNA endonuclease: experimental (RegulonDB)
  - cas2 (b2754), CRISPR-associated endoribonuclease Cas2: experimental (RegulonDB)
  - casC (b2758), type I-E CRISPR system Cascade subunit CasC: experimental (RegulonDB)
Operon starting at b3723
  - bglB (b3721), cryptic 6-phospho-beta-glucosidase B: experimental (RegulonDB)
  - bglF (b3722), cryptic beta-glucoside specific PTS enzyme II/BglG kinase/BglG phosphatase: experimental (RegulonDB)
  - bglG (b3723), transcriptional antiterminator BglG: site GGGATTTGTCTGGTGAATTAT and ATATATAACAAATCCCAATAA, experimental (RegulonDB)
Operon starting at b4365
  - yjjQ (b4365), DNA-binding transcriptional repressor YjjQ: experimental (RegulonDB)
  - bglJ (b4366), DNA-binding transcriptional regulator BglJ: experimental (RegulonDB)
Operon starting at b0075
  - leuA (b0074), 2-isopropylmalate synthase: experimental (RegulonDB)
  - leuD (b0071), 3-isopropylmalate dehydratase subunit LeuD: experimental (RegulonDB)
  - leuC (b0072), 3-isopropylmalate dehydratase subunit LeuC: experimental (RegulonDB)
  - leuL (b0075), leu operon leader peptide: experimental (RegulonDB)
  - leuB (b0073), 3-isopropylmalate dehydrogenase: experimental (RegulonDB)

Repressed targets (1):
- cadC (b4133), DNA-binding transcriptional activator CadC: experimental (RegulonDB)
